# PslH (pslH, PA2238)

Organism: Pseudomonas aeruginosa PAO1
Location: Unknown
General function: biofilm formation, single-species biofilm formation, extracellular polysaccharide biosynthetic process
Specific function: transferase activity, transferring glycosyl groups

## Gene Ontology
Function: transferase activity, transferring glycosyl groups
Process: biofilm formation; single-species biofilm formation; extracellular polysaccharide biosynthetic process